Organism: Homo sapiens
Source: TCDB, family

Members (4):
ATL2, LNPK, TMCC1, TMCC3

Category: Endoplasmic Reticulum Junction-forming protein (Lunapark)